Tetrahydrofolate interconversion in Mus musculus (Mouse)

Class: One-carbon metabolism

Member: Formimidoyltransferase-cyclodeaminase, gene Ftcd, UniProt Q91XD4, EC 2.1.2.5, 4.3.1.4
  5-formimidoyltetrahydrofolate + L-glutamate = N-formimidoyl-L-glutamate + (6S)-5,6,7,8-tetrahydrofolate [RHEA:15097]
  (6S)-5-formyl-5,6,7,8-tetrahydrofolate + L-glutamate = N-formyl-L-glutamate + (6S)-5,6,7,8-tetrahydrofolate + H(+) [RHEA:23240]
  5-formimidoyltetrahydrofolate + 2 H(+) = (6R)-5,10-methenyltetrahydrofolate + NH4(+) [RHEA:22736]
  Location: Cytoplasm, cytoskeleton, microtubule organizing center, centrosome, centriole. Golgi apparatus
  Function: Folate-dependent enzyme, that displays both transferase and deaminase activity. Serves to channel one-carbon units from formiminoglutamate to the folate pool (By similarity).
  Function: Binds and promotes bundling of vimentin filaments originating from the Golgi.
Member: C-1-tetrahydrofolate synthase, cytoplasmic, gene Mthfd1, UniProt Q922D8, EC 1.5.1.5, 3.5.4.9, 6.3.4.3
  (6R)-5,10-methylene-5,6,7,8-tetrahydrofolate + NADP(+) = (6R)-5,10-methenyltetrahydrofolate + NADPH [RHEA:22812] PMID:15611115
  (6R)-5,10-methenyltetrahydrofolate + H2O = (6R)-10-formyltetrahydrofolate + H(+) [RHEA:23700]
  (6S)-5,6,7,8-tetrahydrofolate + formate + ATP = (6R)-10-formyltetrahydrofolate + ADP + phosphate [RHEA:20221] PMID:15611115
  Location: Cytoplasm
  Evidence for the pathway: experimental (PMID:15611115)
Member: Monofunctional C1-tetrahydrofolate synthase, mitochondrial, gene Mthfd1l, UniProt Q3V3R1, EC 6.3.4.3
  (6S)-5,6,7,8-tetrahydrofolate + formate + ATP => (6R)-10-formyltetrahydrofolate + ADP + phosphate [RHEA:20221] PMID:15611115
  Location: Mitochondrion
  Evidence for the pathway: curator inference (PMID:15611115)
Member: Bifunctional methylenetetrahydrofolate dehydrogenase/cyclohydrolase 2, mitochondrial, gene Mthfd2l, UniProt D3YZG8, EC 1.5.1.15, 1.5.1.5, 3.5.4.9
  (6R)-5,10-methylene-5,6,7,8-tetrahydrofolate + NAD(+) = (6R)-5,10-methenyltetrahydrofolate + NADH [RHEA:22892]
  (6R)-5,10-methenyltetrahydrofolate + H2O = (6R)-10-formyltetrahydrofolate + H(+) [RHEA:23700]
  (6R)-5,10-methylene-5,6,7,8-tetrahydrofolate + NADP(+) = (6R)-5,10-methenyltetrahydrofolate + NADPH [RHEA:22812]
  Cofactors: Mg(2+)
  Location: Mitochondrion inner membrane; Peripheral membrane protein; Matrix side
  Evidence for the pathway: by similarity
Member: Methylenetetrahydrofolate reductase (NADPH), gene Mthfr, UniProt Q9WU20, EC 1.5.1.53
  (6R)-5,10-methylene-5,6,7,8-tetrahydrofolate + NADPH + H(+) => (6S)-5-methyl-5,6,7,8-tetrahydrofolate + NADP(+) [RHEA:19817]
  Cofactors: FAD
  Regulation: Allosterically regulated by S-adenosylmethionine (SAM).
  Evidence for the pathway: by similarity
Member: Serine hydroxymethyltransferase, cytosolic, gene Shmt1, UniProt P50431, EC 2.1.2.1
  (6R)-5,10-methylene-5,6,7,8-tetrahydrofolate + glycine + H2O <=> (6S)-5,6,7,8-tetrahydrofolate + L-serine [RHEA:15481]
  L-allo-threonine => acetaldehyde + glycine [RHEA:26209]
  L-threonine => acetaldehyde + glycine [RHEA:19625]
  (3S)-3-hydroxy-N(6),N(6),N(6)-trimethyl-L-lysine => 4-(trimethylamino)butanal + glycine [RHEA:79695]
  L-threo-3-phenylserine => benzaldehyde + glycine [RHEA:21712]
  (6R)-5,10-methenyltetrahydrofolate + H2O => (6S)-5-formyl-5,6,7,8-tetrahydrofolate + H(+) [RHEA:34767]
  Cofactors: pyridoxal 5'-phosphate
  Location: Cytoplasm. Nucleus
  Evidence for the pathway: by similarity
Member: Serine hydroxymethyltransferase, mitochondrial, gene Shmt2, UniProt Q9CZN7, EC 2.1.2.1
  (6S)-5,6,7,8-tetrahydrofolate + L-serine => (6R)-5,10-methylene-5,6,7,8-tetrahydrofolate + glycine + H2O [RHEA:15481]
  Cofactors: pyridoxal 5'-phosphate
  Regulation: Hydroxymethyltransferase is inhibited by succinylation at Lys-280.
  Location: Mitochondrion. Mitochondrion matrix, mitochondrion nucleoid. Mitochondrion inner membrane. Cytoplasm. Nucleus
  Evidence for the pathway: by similarity
